MNXR108532: reaction in the MetaNetX namespace

Reaction: 2 Reduced acceptor + (R)-pantothenate = pantothenol + 2 Acceptor + H2O
Not balanced or not checked.
Compounds:
- Reduced acceptor (MNXM1102419; keggC:C00030)
- (R)-pantothenate (MNXM1371612; chebi:29032), C9H16NO5, charge -1, SMILES CC(C)(CO)[C@@H](O)C(=O)NCCC(=O)[O-]
- pantothenol (MNXM1372052; chebi:27373), C9H19NO4, charge 0, SMILES CC(C)(CO)[C@@H](O)C(=O)NCCCO
- Acceptor (MNXM8975; keggC:C00028)
- H2O (WATER; mnx:WATER), H2O, charge 0, SMILES [H]O[H]

The same reaction in each source database:
- KEGG R03927: Pantothenate + 2 Reduced acceptor <=> Pantothenol + 2 Acceptor + H2O
